Organism: Homo sapiens
Source: UniProt family, family

Members (9):
1. PDGFA, PDGFB, PDGFC, PDGFD, PGF, VEGFA, VEGFB, VEGFC, VEGFD

Category: PDGF/VEGF growth factor